MNXR192669: LalaDgluMdap (tripeptide) transport via diffusion (extracellular to periplasm)

Reaction: L-alanine-D-glutamate-meso-2,6-diaminoheptanedioate (MNXM1107672) [side 1] = L-alanine-D-glutamate-meso-2,6-diaminoheptanedioate (MNXM1107672) [side 2]
Mass and charge balanced. Transport between compartments.

The same reaction in each source database:
- ModelSEED rxn08004 (LalaDgluMdap (tripeptide) transport via diffusion (extracellular to periplasm); 3PEPTtex; LalaDgluMdap (tripeptide) transport via diffusion): L-alanine-D-glutamate-meso-2,6-diaminoheptanedioate [inside] = L-alanine-D-glutamate-meso-2,6-diaminoheptanedioate [outside]
